Pathway: dTTP biosynthesis
Organism: Shewanella baltica (strain OS195)

Class: Pyrimidine metabolism

Member: Thymidylate synthase, gene thyA (Sbal195_1265), UniProt A9L5M3, EC 2.1.1.45
  dUMP + (6R)-5,10-methylene-5,6,7,8-tetrahydrofolate = 7,8-dihydrofolate + dTMP [RHEA:12104]
  Location: Cytoplasm
  Evidence for the pathway: by sequence model
